iIT341: LPS Biosynthesis - adphep
Organism: Helicobacter pylori 26695
6 reactions and 4 genes.

- Sedoheptulose 7-phosphate => D-Glycero-D-manno-heptose 7-phosphate in the cytosol. Sedoheptulose 7-phosphate isomerase (EC 5.3.1.28), encoded by HP0857. KEGG R05645, R09768; MetaNetX MNXR139387.
- ATP + D-Glycero-D-manno-heptose 7-phosphate => ADP + D-Glycero-D-manno-heptose 1,7-bisphosphate + H+ in the cytosol. D-glycero-D-manno-heptose 7-phosphate kinase, encoded by HP0858. MetaNetX MNXR143147.
- D-Glycero-D-manno-heptose 1,7-bisphosphate + H2O => D-Glycero-D-manno-heptose 1-phosphate + Phosphate in the cytosol. D-glycero-D-manno-heptose 1,7-bisphosphate phosphatase, encoded by HP0860. MetaNetX MNXR100380.
- ATP + D-Glycero-D-manno-heptose 1-phosphate + H+ => ADP-D-glycero-D-manno-heptose + Diphosphate in the cytosol. D-glycero-D-manno-hepose 1-phosphate adenyltransferase (EC 2.7.7.70), encoded by HP0858. Rhea 27468, 27466; KEGG R05644; MetaNetX MNXR100378.
- ADP-D-glycero-D-manno-heptose => ADP-L-glycero-D-manno-heptose in the cytosol. ADP-D-glycero-D-manno-heptose epimerase (EC 5.1.3.20), encoded by HP0859. Rhea 17579, 17578; KEGG R05176; MetaNetX MNXR95551.
- ADP-L-glycero-D-manno-heptose + ATP => ADP + ADP-L-glycero-D-manno-heptose-7-phosphate + H+ in the cytosol. RFAC HP, no gene assigned. MetaNetX MNXR104013.

Genes: HP0859, HP0858, HP0860, HP0857